iEK1008: Pyruvate Metabolism
Organism: Mycobacterium tuberculosis H37Rv
23 reactions and 24 genes.

- (R)-3-Hydroxybutanoate + NAD+ ⇌ Acetoacetate + H+ + NADH in the cytosol. 3-HYDROXYBUTYRATE-DEHYDROGENASE-RXN (EC 1.1.1.30), no gene assigned. Rhea 20524, 20522; KEGG R01361; MetaNetX MNXR96232.
- H+ + Indolepyruvate ⇌ CO2 + Indole 3 acetaldehyde in the cytosol. Indole 3 pyruvate decarboxylase (EC 4.1.1.74, 4.1.1.43), encoded by pdc [Rv0853c]. Rhea 18018, 18017; KEGG R01974; MetaNetX MNXR100837.
- 2h24pdn c + H2O → 4-Hydroxy-2-oxopentanoate in the cytosol. 2O4EH, encoded by hsaE [Rv3536c].
- 4-Hydroxy-2-oxopentanoate → Acetaldehyde + Pyruvate in the cytosol. 4-hydroxy-2-oxopentanoate aldolase (EC 4.1.3.39, 4.1.2.n4), encoded by mhpE [Rv3469c] or hsaF [Rv3534c]. KEGG R00750; MetaNetX MNXR100679.
- Acetaldehyde + CoA + NAD+ → Acetyl-CoA + H+ + NADH in the cytosol. Acetaldehyde dehydrogenase (acetylating) (EC 1.2.1.10), encoded by hsaG [Rv3535c]. Rhea 23290, 23291; KEGG R00228; MetaNetX MNXR95210.
- 2 Acetyl-CoA ⇌ Acetoacetyl-CoA + CoA in the cytosol. Acetyl-CoA C-acetyltransferase (EC 2.3.1.9), encoded by fadA4 [Rv1323] or fadA6 [Rv3556c] or Rv1135A. Rhea 21038, 21037; KEGG R00238; MetaNetX MNXR95194.
- Acetyl-CoA + Glyoxylate + H2O → CoA + H+ + L-Malate in the cytosol. Malate synthase (EC 2.3.3.9), encoded by glcB [Rv1837c]. Rhea 18181, 18182; KEGG R00472; MetaNetX MNXR101347.
- L-Malate + NAD+ → CO2 + NADH + Pyruvate in the cytosol. Malic enzyme (NAD) (EC 1.1.1.38, 1.1.1.39), encoded by mez [Rv2332]. Rhea 12655, 12654; KEGG R00214; MetaNetX MNXR101446.
- CoA + Pyruvate → Acetyl-CoA + Formate in the cytosol. Pyruvate formate lyase (EC 2.3.1.54), no gene assigned. Rhea 11847, 11845; KEGG R00212; MetaNetX MNXR102514.
- Acetyl-CoA + ATP + Bicarbonate ⇌ ADP + H+ + Malonyl CoA + Phosphate in the cytosol. Acetyl-CoA carboxylase (EC 6.4.1.2), encoded by accA3 [Rv3285] and accD6 [Rv2247]. Rhea 11308, 11311; KEGG R00742; MetaNetX MNXR95219.
- ATP + Phosphate + Pyruvate → AMP + H+ + Phosphoenolpyruvate + Diphosphate in the cytosol. Pyruvate,phosphate dikinase. (EC 2.7.9.1), encoded by ppdK [Rv1127c]. Rhea 10758, 10756; KEGG R00206; MetaNetX MNXR103107.
- Dihydroxyacetone phosphate → Methylglyoxal + Phosphate in the cytosol. Methylglyoxal synthase (EC 4.2.3.3), no gene assigned. Rhea 17939, 17938; KEGG R01016; MetaNetX MNXR101551.
- H+ + Methylglyoxal + NADH → L-Lactaldehyde + NAD+ in the cytosol. Alcohol dehydrogenase (L-lactaldehyde) (EC 1.1.1.6, 1.1.1.21, 1.1.1.78), encoded by Rv2298. KEGG R02531, R10715; MetaNetX MNXR95715.
- H2O + L-Lactaldehyde + NAD+ → 2 H+ + L-Lactate + NADH in the cytosol. Lactaldehyde dehydrogenase (EC 1.2.1.22), no gene assigned. Rhea 14279, 14277; KEGG R01446; MetaNetX MNXR101018.
- L-Lactate + O2 → Acetate + CO2 + H2O in the cytosol. LO (EC 1.13.12.4), no gene assigned. Rhea 16514, 16515; KEGG R00319; MetaNetX MNXR101118.
- Acetate + ATP ⇌ Acetyl phosphate + ADP in the cytosol. Acetate kinase (EC 2.7.2.15, 2.7.2.1), encoded by ackA [Rv0409]. Rhea 11354, 11355; KEGG R00315; MetaNetX MNXR95269.
- Acetyl phosphate + CoA → Acetyl-CoA + Phosphate in the cytosol. Phosphotransacetylase (EC 2.3.1.8), encoded by pta [Rv0408]. Rhea 19521, 19523; KEGG R00230; MetaNetX MNXR103319.
- Acetyl phosphate + H2O → Acetate + H+ + Phosphate in the cytosol. Acylphosphatase (2) (EC 3.6.1.7), encoded by acyP [Rv2922A]. KEGG R00317; MetaNetX MNXR95427.
- 2 Ferricytochrome c + L-Lactate → 2 Ferrocytochrome c + Pyruvate in the cytosol. L LACD, encoded by lldD2 [Rv1872c] or Rv0694. MetaNetX MNXR101095.
- L-Lactate + Ubiquinone-8 → Pyruvate + Ubiquinol-8 in the cytosol. L-Lactate dehydrogenase (ubiquinone) (EC 1.1.2.3), encoded by lldD2 [Rv1872c]. MetaNetX MNXR101273.
- L-Lactate + Menaquinone 8 → Menaquinol 8 + Pyruvate in the cytosol. L-Lactate dehydrogenase (menaquinone) (EC 1.1.2.3), encoded by lldD2 [Rv1872c]. MetaNetX MNXR101275.
- Reduced glutathione + Methylglyoxal → (R)-S-Lactoylglutathione in the cytosol. GLYCS_I, encoded by Rv2581c or Rv0634c or cadI [Rv2641].
- H2O + (R)-S-Lactoylglutathione → Reduced glutathione + H+ + L-Lactate in the cytosol. GLYCS_II, encoded by TB27.3 [Rv0577] or Rv0911.